# FZD2
Type: protein
Organism: Homo sapiens
Identifier: Q14332
Protein name: Frizzled-2

Curated causal relations that act on it:
WNT10B (Protein Wnt-10b) up-regulates FZD2 by binding.
  Evidence (PMID 12055200; Homo sapiens): Inhibition of adipogenesis by wnt10b is likely mediated by wnt receptors, frizzled 1, 2, and/or 5, and co-receptors low density lipoprotein receptor-related proteins 5 and 7

WNT3A (Protein Wnt-3a) up-regulates FZD2 by binding.
  Evidence (PMID 19910923; Homo sapiens): It was also shown that wnt5a inhibits the beta-catenin pathway by competing with wnt3a for binding to fz2, and that the impairment of clathrin-mediated internalization does not affect this wnt5a inhibitory action.

WNT5A (Protein Wnt-5a) up-regulates the activity of FZD2 by binding.
  Evidence (PMID 19008118; Homo sapiens): Perhaps through Wnt5a acting via FZD2, might also inhibit adipocyte differentiation.

RNF43 (E3 ubiquitin-protein ligase RNF43) up-regulates FZD2 by relocalization.
  Evidence (PMID 23151663; Homo sapiens): Frizzled receptors are regu__lated by cycles of ubiquitylation and deubiquitylation61 (see above), and znrf3 and rnf43 act as frizzled ubiquitin ligases, removing frizzled and possibly lrp6 from the plasma membrane

WNT5A (Protein Wnt-5a) down-regulates FZD2 by binding.
  Evidence (PMID 19910923; Homo sapiens): Fz2 was also required for the wnt3a-dependent accumulation of beta-catenin, and wnt5a competed with wnt3a for binding to fz2 in vitro and in intact cells, thereby inhibiting the beta-catenin pathway.Wnt5a Internalized fz2 probably with ror1 or ror2 through the clathrin-mediated route, whereas wnt5a competed with wnt3a for binding to fz2 to inhibit the beta-catenin pathway.
  Evidence (PMID 2808370; Homo sapiens): Fz2 was also required for the wnt3a-dependent accumulation of beta-catenin, and wnt5a competed with wnt3a for binding to fz2 in vitro and in intact cells, thereby inhibiting the beta-catenin pathway.

ZNRF3 (E3 ubiquitin-protein ligase ZNRF3) down-regulates FZD2 by relocalization.
  Evidence (PMID 23151663; Homo sapiens): Znrf3 is associated with the wnt receptor complex, and inhibits wntby promoting the turnover of frizzled and lrp6.

ZNRF3 (E3 ubiquitin-protein ligase ZNRF3) down-regulates FZD2 by ubiquitination.
  Evidence (PMID 22575959; Homo sapiens): Znrf3 is associated with the wnt receptor complex, and inhibits wntby promoting the turnover of frizzled and lrp6.

ZNRF3 (E3 ubiquitin-protein ligase ZNRF3) destabilizes FZD2 by ubiquitination.
  Evidence (PMID 22575959; Homo sapiens, HEK-293 cell): Here we show that the cell-surface transmembrane E3 ubiquitin ligase zinc and ring finger 3 (ZNRF3) and its homologue ring finger 43 (RNF43) are negative feedback regulators of Wnt signalling. ZNRF3 is associated with the Wnt receptor complex, and inhibits Wnt signalling by promoting the turnover of frizzled and LRP6